trans-3,4'-dimethyl-3-hydroxyflavanone
Homo sapiens, Comparative Toxicogenomics Database, MeSH C528105

Trans-3,4'-dimethyl-3-hydroxyflavanone results in increased expression of protein:
- DSG1, DSG2, DSG3 (PMID 26897375)

Trans-3,4'-dimethyl-3-hydroxyflavanone results in decreased activity of protein:
- PLAU, TGFB2 (PMID 18310908)

Effects on cell and tissue processes:
- trans-3,4'-dimethyl-3-hydroxyflavanone affects hair follicle development, in Hair Follicle (PMID 26897375)
- trans-3,4'-dimethyl-3-hydroxyflavanone results in increased negative regulation of transforming growth factor beta2 activation, in Keratinocytes, Cells, Cultured (PMID 18310908)
- trans-3,4'-dimethyl-3-hydroxyflavanone results in decreased urokinase plasminogen activator signaling pathway, in Keratinocytes, Cells, Cultured (PMID 18310908)
